AT4G18550, phospholipase A1-IIgamma (Arabidopsis thaliana)
==========================================================

Lipid-related gene in the LIPID MAPS Proteome Database (LMP010865). Gene ID 827587. UniProt O49523.

Synonyms: F28J12.210; F28J12_210
Alternate names: phospholipase A1-IIgamma
EC Number: 3.1.1.-
Biophysicochemical Properties: pH dependence: Optimum pH is 5-6 with 1,3-DAG as substrate and at 30 degrees Celsius. {ECO:0000269 PubMed:21477884};
Disruption Phenotype: Mildly fast-growing seedlings regardless of the presence of an exogenous carbon source, accompanied by a better beta-oxidation and mobilization of seed storage oils. {ECO:0000269 PubMed:21477884}.
Function: Acylhydrolase that catalyzes the hydrolysis of 1,3- diacylglycerol (1,3-DAG) and 1-monoacylglycerol (1-MAG) at the sn- 1 position. High activity toward 1,3-DAG and 1-MAG, but low activity toward 1,2-diacylglycerol (1,2-DAG) and 1- lysophosphatidylcholine (1-LPC), and no activity toward phosphatidylcholine (PC), monogalactosyldiacylglycerol (MGDG), digalactosyldiacylglycerol (DGDG), triacylglycerol (TAG) and 2- monoacylglycerol (2-MAG). May be involved in the negative regulation of seedling establishment by inhibiting the breakdown, beta-oxidation and mobilization of seed storage oils. {ECO:0000269 PubMed:21477884}.
Similarity: Belongs to the AB hydrolase superfamily. Lipase family. {ECO:0000305}.
Subcellular Location: Cytoplasm {ECO:0000269 PubMed:21477884}.
Tissue Specificity: Expressed in seedlings, stems and siliques, and, to a lower extent, in flowers. {ECO:0000269 PubMed:21477884}.
BioCyc pathways: phosphatidylcholine acyl editing; phospholipases; triacylglycerol degradation
GO function: acylglycerol lipase activity (IDA); phosphatidylcholine 1-acylhydrolase activity (IDA)
GO process: diacylglycerol catabolic process (IDA); lipid storage (IMP); monoacylglycerol catabolic process (IDA); negative regulation of seed germination (IMP)
GO component: cytoplasm (IDA)
Domains: Alpha/Beta hydrolase fold; Fungal lipase-like domain